Possible Homo sapiens genes, matched automatically to the figure's text: GNAQ, GNA11, GNA14, GNA15, MTG1, PRRT2, PRKCA, PRKCB, PRKCD, PRKCE, PRKCG, PRKCH, PRKCI, PRKCQ, PRKCZ, PRKD3, MLC1, GNAS, GNAL, PRKAR1A, PRKAR1B, PRKAR2A, PRKAR2B, PRKACA, PRKACB, PRKACG, MYLK, MYLK2, MYLK3, ATP8A2

Caption: The signaling pathway activated by histamine through H1 and H2 receptors activated in the vascular smooth muscle cells, leading to vasodilation of microvessels in the conjunctiva.
Paper: Ocular Redness – I: Etiology, Pathogenesis, and Assessment of Conjunctival Hyperemia. Rohan Bir Singh, et al. Ocul Surf. ;21:134-144. PMC8328962, F3
Pathway figure: Ocular Redness – I: Etiology, Pathogenesis, and Assessment of Conjunctival Hyperemia
